# acetoacetyl-CoA
Type: small molecule
Organism: Homo sapiens
Identifier: CHEBI:15345

Curated causal relations that act on it:
- HMGCS2 (Hydroxymethylglutaryl-CoA synthase, mitochondrial) down-regulates the quantity of acetoacetyl-CoA (small molecule) by chemical modification.
  Evidence (PMID 29597274): Mitochondrial 3-hydroxy-3-methylglutaryl-CoA (HMG-CoA) synthase (mHS, EC 2.3.3.10) catalyzes the condensation reaction between acetyl-CoA and acetoacetyl-CoA in ketone body synthesis